Curated chemical-gene interactions, Comparative Toxicogenomics Database
Organism: Homo sapiens

The compound results in decreased activity of protein:
- CYP11B1, CYP11B2, CYP17A1, CYP19A1 (PMID 15743198)
- ACHE, BCHE (PMID 18457821)

The compound analog results in decreased activity of protein:
- AR, ESR1, ESR2 (PMID 15737489)

The compound analog results in increased activity of protein:
- ESR1, ESR2 (PMID 15737489)

Compound: Indans (MeSH D007189)
